An enzyme

Name of this enzyme: Transferred to 2.3.3.4
EC 4.1.3.29
Class: Lyases > Carbon-carbon lyases > Oxo-acid-lyases

[Comment]
Transferred entry: decylhomocitrate synthase. Now EC 2.3.3.4, decylhomocitrate synthase

[History]
EC 4.1.3.29 created 1976, deleted 2002
